Target: DNAJB7
Organism: Homo sapiens
Identifier: Q7Z6W7
Protein name: DnaJ homolog subfamily B member 7

Regulation collected from pathway and interaction resources:
- E2F4 (Transcription factor E2F4) regulates transcription of DNAJB7 [HTRIdb; PMID 17531812]

Intercellular roles and location: intracellular